Organism: Homo sapiens

Regulation collected from pathway and interaction resources:
CDK1 (Cyclin-dependent kinase 1) activates [this gene product] [PhosphoSite, REACH, RLIMS-P, SIGNOR, Sparser, Wang, dbPTM, iPTMnet; PMID 19509060, 21690413, 33280275]
NEK9 (Serine/threonine-protein kinase Nek9) activates [this gene product] [PhosphoSite, REACH, RLIMS-P, SIGNOR, Sparser, iPTMnet; PMID 22818914, 33280275, 33364979]
PLK1 (Serine/threonine-protein kinase PLK1) activates [this gene product] [HINT, HPRD, PhosphoSite, RLIMS-P, SIGNOR, Wang, dbPTM, iPTMnet; PMID 19509060, 21690413, 18691976]
AURKA (Aurora kinase A) activates [this gene product] [PhosphoSite, SIGNOR, Sparser, iPTMnet; PMID 23273898, 31028180]
HAUS1+HAUS2+HAUS3+HAUS4+HAUS5+HAUS6+HAUS7+HAUS8 complex activates [this gene product] [SIGNOR; PMID 19369198, 19427217]
PLK4 (Serine/threonine-protein kinase PLK4) activates [this gene product] [PhosphoSite, SIGNOR, Wang; PMID 22595525, 33351100]
HAUS6 (HAUS augmin-like complex subunit 6) activates [this gene product] [SIGNOR; PMID 19029337]
Phosphorylation at Thr23 by PLK4 [PhosphoSite]
Phosphorylation at Thr303 by PLK4 [PhosphoSite]
Phosphorylation at Ser325 by PLK4 [PhosphoSite, SIGNOR; PMID 33351100]
Phosphorylation at Ser338 by PLK4 [PhosphoSite]
Phosphorylation at Ser377 by NEK9 [PhosphoSite, RLIMS-P, SIGNOR, Sparser; PMID 22818914, 33364979]
Phosphorylation at Thr382 by PLK1 [PhosphoSite, RLIMS-P, SIGNOR, dbPTM; PMID 19509060]
Phosphorylation at Ser384 by NEK9 [PhosphoSite]
Phosphorylation at Thr389 by PLK1 [PhosphoSite]
Phosphorylation at Ser397 by PLK1 [PhosphoSite, SIGNOR, dbPTM; PMID 19509060, 18691976]
Phosphorylation at Ser404 by PLK1 [HPRD, PhosphoSite]; PLK4 [PhosphoSite]
Phosphorylation at Ser405 by AURKA [PhosphoSite, SIGNOR, Sparser; PMID 23273898, 31028180]
Phosphorylation at Ser411 by CDK1 [PhosphoSite]
Phosphorylation at Ser426 by PLK1 [PhosphoSite, SIGNOR, dbPTM; PMID 19509060]
Phosphorylation at Ser433 by PLK1 [PhosphoSite]
Phosphorylation at Ser460 by CDK1 [PhosphoSite, REACH, SIGNOR, Sparser; PMID 33280275, 21690413]
Phosphorylation at Thr550 by CDK1 [PhosphoSite, REACH, RLIMS-P, SIGNOR, Sparser, dbPTM; PMID 19509060, 33280275]
Phosphorylation at Thr557 by CDK1 [PhosphoSite]
Phosphorylation at Ser568 by PLK4 [PhosphoSite]
Phosphorylation at Ser637 by PLK1 [PhosphoSite, SIGNOR, dbPTM; PMID 19509060]
Phosphorylation at Ser644 by PLK1 [PhosphoSite]
Binding partners, no direction known: TUBG1 [HINT, Wang; PMID 26496610, 33961781, 35271311]

Intercellular roles and location: intracellular

Target: NEDD1
Identifier: Q8NHV4
Protein name: Protein NEDD1